tegaserod
organism not stated, Comparative Toxicogenomics Database, MeSH C105050

Interactions in context:
- tegaserod binds to and results in increased activity of HTR4 protein (PMID 11560869)
